Rosuvastatin Calcium
Oryctolagus cuniculus, Comparative Toxicogenomics Database, MeSH D000068718

Interactions in context:
- Rosuvastatin Calcium inhibits the reaction [Dietary Fats results in increased expression of CXCL10 mRNA] (PMID 29372034)
- Rosuvastatin Calcium inhibits the reaction [Dietary Fats results in increased expression of CXCL10 protein] (PMID 29372034)
- Rosuvastatin Calcium inhibits the reaction [Dietary Fats results in increased expression of IFNG mRNA] (PMID 29372034)
- Rosuvastatin Calcium inhibits the reaction [Dietary Fats results in increased expression of IFNG protein] (PMID 29372034)
- Rosuvastatin Calcium inhibits the reaction [Dietary Fats results in increased expression of IL6 protein] (PMID 29372034)
- Rosuvastatin Calcium inhibits the reaction [Dietary Fats results in increased expression of MMP9 protein] (PMID 29372034)
- Rosuvastatin Calcium inhibits the reaction [Dietary Fats results in increased expression of RELA protein] (PMID 29372034)
- Rosuvastatin Calcium inhibits the reaction [Dietary Fats results in increased expression of TNF protein] (PMID 29372034)

Effects on cell and tissue processes:
- Rosuvastatin Calcium inhibits the reaction [[Dietary Fats affects cholesterol homeostasis] which affects the abundance of Cholesterol, HDL], in Serum (PMID 29372034)
- Rosuvastatin Calcium inhibits the reaction [[Dietary Fats affects cholesterol homeostasis] which affects the abundance of Cholesterol, LDL], in Serum (PMID 29372034)
- Rosuvastatin Calcium inhibits the reaction [[Dietary Fats affects triglyceride homeostasis] which affects the abundance of Triglycerides], in Serum (PMID 29372034)
